GALNT12 (Homo sapiens): relations recorded in Recon X
The pairs below are inferred automatically from reactions and complexes. Any citations are for those, not for the pair itself.

GALNT12 catalyses a step that follows the step catalysed by SLC35A2 [PMID 8889805, 9010752, 9399569, 9562625, 9765313, 10767557 and 5 more].
GALNT12 catalyses a step that precedes the step catalysed by C1GALT1 [PMID 9765313, 10767557, 11677243, 12417297, 12507512, 12634319 and 1 more]; ENTPD4 [PMID 9556635, 9765313, 10393803, 10767557, 10858452, 12417297 and 3 more]; GCNT1 [PMID 9765313, 9915862, 10767557, 12417297, 12507512, 12634319 and 1 more]; ST6GALNAC1 [PMID 9765313, 10767557, 12417297, 12507512, 12634319, 15147861].
GALNT12 controls consumption of UDP-N-acetyl-D-galactosamine(2-) [PMID 9295285, 9394011, 9765313, 10767557, 12417297, 12507512 and 5 more].
GALNT12 controls production of Tn antigen [PMID 9765313, 10767557, 12417297, 12507512, 12634319, 15147861]; UDP(3-) [PMID 9295285, 9394011, 9765313, 10767557, 12417297, 12507512 and 3 more].